Organism: Homo sapiens

Regulation collected from pathway and interaction resources:
LTA (Lymphotoxin-alpha) acts on [this complex] [DLRP; PMID 24248355, 8171323]

Intercellular roles and location: plasma membrane, receptor, transmembrane

Target: LTB+LTBR
Identifier: complex of P36941_Q06643